MNXR143178: Inositol phosphorylceramide synthase ceramide 2 24C (yeast specific)

Reaction: 1 2 Diacylglycerol (yeast specific) + Inositol phosphorylceramide ceramide 2 24C (yeast specific) = Phosphatidyl 1D myo inositol (yeast specific) + 100 Ceramide 2 Phytosphingosinen C240
Not balanced or not checked.
Compounds:
- 1 2 Diacylglycerol (yeast specific) (MNXM1012; biggM:12dgr_SC)
- Inositol phosphorylceramide ceramide 2 24C (yeast specific) (MNXM11886; biggM:ipc224_SC)
- Phosphatidyl 1D myo inositol (yeast specific) (MNXM2273; biggM:ptd1ino_SC)
- Ceramide 2 Phytosphingosinen C240 (MNXM2988; biggM:cer2_24)

The same reaction in each source database:
- BiGG IPCS224_SC (Inositol phosphorylceramide synthase ceramide 2 24C (yeast specific)): 0.01 1 2 Diacylglycerol  yeast specific C3540H6644O500 + 0.01 Inositol phosphorylceramide  ceramide 2  24C   yeast specific C4800H9500N100O1200P100 = Ceramide 2  Phytosphingosinen C240  C42H85NO4 + 0.01 Phosphatidyl 1D myo inositol  yeast specific C4140H7644O1300P100
